EC 2.7.7.19: polynucleotide adenylyltransferase (BRENDA) (part 3 of 5)
Reaction: ATP + RNAn = diphosphate + RNAn+1
Application in Saccharomyces cerevisiae: biotechnology (assay in microtiter format) [Hooker 2001]; drug development (polyadenylation inhibition represents one mode of action for 8-chloroadenosine and 8-aminoadenosine in hematological malignancies, among several possible mechanisms. RNA-directed drugs may offer a valuable strategy in targeting indolent cancers, such as multiple myeloma) [Chen 2004]
Names used in Saccharomyces cerevisiae: PAP [Balbo 2005, Balbo 2007b]; polyA polymerase [Balbo 2005]; polyadenylate polymerase [Balbo 2005, Balbo 2007b]; poly(A) polymerase [Chen 2004, Zhelkovsky 2004, Balbo 2007a, Meinke 2008, Mellman 2008, Holbein 2008]; yPAP [Chen 2004]; Trf5p [Houseley 2006]; PAP (PAP is a template-independent polymerase that belongs to the DNA polymerase beta family of enzymes) [Balbo 2007a]; PAP1 [Meinke 2008, Ezeokonkwo 2012]; nuclear speckle targeted PIPKIalpha regulated-poly(A) polymerase [Mellman 2008]; PAPalpha [Mellman 2008]; Star-PAP [Mellman 2008]; Pap1p [Holbein 2008]; poly(A) RNA polymerase protein 1 [Losh 2015]; Trf5 [Losh 2015]

Protein in Escherichia coli: studied in [Edmonds 1982, Sippel 1973, Raynal 1996, Raynal 1999, Yehudai-Resheff 2000, Sillero 2001, Betat 2004, Folichon 2005, Santos 2006, Cho 2007, Maes 2012]; pcnB+ and pcnB mutant strains, membrane-associated PAP I is involved in protection of the cell against RNA bacteriophages [Jasiecki 2005]; isoform PAP I [Jasiecki 2006]; pcnB (P0ABF1) [Just 2008, Mohanty 2013]
Reaction and mechanism in Escherichia coli: ATP + RNAn = diphosphate + RNAn+3'-A (mechanism) [Edmonds 1982]
Natural substrates and products in Escherichia coli: ATP + RNA -> ? (overview of biological function) [Edmonds 1982]; rRNA fragments and tRNA precursors originating from the internal spacer regions of the rrn operons, in particular, rrnB are abundant poly(A) polymerase targets. Glu tRNA precursors originating from the rrnB and rrnG transcripts exhibit long 3' trailers that are primarily removed by polyribonucleotide nucleotidyltransferase and to a lesser extent by RNase II and poly(A) polymerase. Glu tRNA precursors still harbouring the 5' leader can be degraded by a 3' to 5' quality control pathway involving poly(A) polymerase [Maes 2012]
Substrates and products in Escherichia coli: ATP + RNA -> diphosphate + RNA(A)n (highly specific for ATP) [Edmonds 1982, Sippel 1973]; ATP + RNA -> diphosphate + RNA(A)n (Mn2+-activated enzymes are indifferent to primer length) [Edmonds 1982]; ATP + RNA -> diphosphate + RNA(A)n (primer required) [Edmonds 1982, Sippel 1973]; ATP + RNA -> diphosphate + RNA(A)n (no specificity for the 3'-terminal nucleotides) [Edmonds 1982]; ATP + RNA -> diphosphate + RNA(A)n (other nucleotides polymerized at less than 1% of the ATP rate) [Edmonds 1982]; ATP + RNA -> diphosphate + RNA(A)n (rather low specificity for primer) [Edmonds 1982]; ATP + RNA primer -> ? [Edmonds 1982]; overview on substrates and primers [Edmonds 1982]; ATP + RNA -> diphosphate + RNA(A)n (enzyme is unable to catalyze pyrophosphorolysis or phosphorolysis reaction) [Sippel 1973]; ATP + RNA -> diphosphate + RNA(A)n (primers: poly(U), poly(C), poly(A), not poly(G)) [Yehudai-Resheff 2000]; ATP + RNA -> diphosphate + RNA(A)n (enzyme uses all four nucleoside triphosphates) [Yehudai-Resheff 2000]; ATP + adenosine(5')diphospho(5')adenosine -> diphosphate + ? (i.e. AP2A) [Sillero 2001]; ATP + adenosine(5')pentaphospho(5')adenosine -> diphosphate + ? (i.e. AP5A) [Sillero 2001]; ATP + adenosine(5')tetraphospho(5')adenosine -> diphosphate + ? (i.e. AP4A) [Sillero 2001]; ATP + adenosine(5')triphospho(5')adenosine -> diphosphate + ? (i.e. AP3A) [Sillero 2001]; ATP + AMP -> diphosphate + ? [Sillero 2001]; ATP + CMP -> diphosphate + ? [Sillero 2001]; ATP + CTP -> diphosphate + ? [Sillero 2001]; ATP + dGTP -> diphosphate + ? [Sillero 2001]; ATP + GDP -> diphosphate + ? [Sillero 2001]; ATP + GTP -> diphosphate + ? [Sillero 2001]; ATP + guanosine -> diphosphate + ? [Sillero 2001]; ATP + guanosine(5')diphospho(5')guanosine -> diphosphate + ? (i.e. GP2G) [Sillero 2001]; ATP + guanosine(5')pentaphospho(5')guanosine -> diphosphate + ? (i.e. GP5G) [Sillero 2001]; ATP + guanosine(5')tetraphospho(5')guanosine -> diphosphate + ? (i.e. GP4G) [Sillero 2001]; ATP + guanosine(5')triphospho(5')guanosine -> diphosphate + ? (i.e. GP3G) [Sillero 2001]; ATP + IMP -> diphosphate + ? [Sillero 2001]; ATP + XTP -> diphosphate + ? [Sillero 2001]; ATP + oligo(A)12 -> diphosphate + oligo(A)13 [Betat 2004]; ATP + RNAn -> diphosphate + RNAn+1 [Betat 2004]; CTP + RNAn -> diphosphate + RNAn+1 [Betat 2004]; ATP + RNAn -> diphosphate + RNAn+1 (preferentially elongates RNA harbouring poly(A) tails bound by Hfq) [Folichon 2005]; ATP + RNA -> diphosphate + RNA(A)n [Just 2008]
Metals and ions in Escherichia coli: Mg2+ (divalent cation requirement may be fulfilled by Mn2+, Mg2+ or a combination of the two depending on the source of the enzyme) [Edmonds 1982]; Mn2+ (divalent cation requirement may be fulfilled by Mn2+, Mg2+ or a combination of the two depending on the source of the enzyme) [Edmonds 1982]; overview: ion requirements, poly(A) polymerases purified from different sources, and in some cases even from the same source, respond differently to the presence of Mg2+ and Mn2+ [Edmonds 1982]; Mg2+ (more active in presence of Mn2+ than Mg2+) [Sippel 1973]; Mg2+ (in presence of Mg2+ and a specificity factor required for correct cleavage at the poly(A) site of pre-mRNA) [Sippel 1973]; Mn2+ (more active in presence of Mn2+ than Mg2+) [Sippel 1973]; Mg2+ more active in presence of Mn2+ than Mg2+ [Raynal 1999]; Mn2+ more active in presence of Mn2+ than Mg2+ [Raynal 1999]
Activators (+) in Escherichia coli: 3',5'-AMP (slight stimulation) [Sippel 1973]; host factor I (Hfq-PAP I interaction facilitates RNA recognition by PAP I) [Folichon 2005]
Inhibitors (-) in Escherichia coli: 2'-dATP [Edmonds 1982]; 3'-dATP [Edmonds 1982]; CTP [Edmonds 1982]; diphosphate (noncompetitive to ATP and primer) [Edmonds 1982]; GTP [Edmonds 1982]; K+ (above 50 mM; KCl) [Edmonds 1982]; overview [Edmonds 1982]; Na+ (above 50 mM; NaCl) [Edmonds 1982]; phosphate [Edmonds 1982, Sippel 1973]; polyamines [Edmonds 1982]; Proflavine (only at very high levels) [Edmonds 1982]; rifamycin AF/013 (O-n-octyloxime of 3-formylrifamycin SV) [Edmonds 1982]; UTP [Edmonds 1982]; adenylyl-(3'-5')adenosine [Sippel 1973]; Adenylyl-(3'-5')cytosine [Sippel 1973]; aurintricarboxylic acid [Sippel 1973]; Calf thymus DNA [Sippel 1973]; diphosphate [Sippel 1973]; poly(C) [Sippel 1973]; NaF 10 mM, complete inhibition [Raynal 1999]; stem-loop structure in mRNA 3-ends may be inhibitory [Yehudai-Resheff 2000]; GMP (1 mM, complete inhibition of enzymic reaction with tRNA) [Sillero 2001]
KM in Escherichia coli: 0.002 mM for RNA primer [Edmonds 1982]; 0.05 mM for ATP [Edmonds 1982]; 0.00039 mM for oligo(A)12 (incubation 30 min at 30 °C) [Betat 2004]; 0.13 mM for ATP (incubation 30 min at 30 °C) [Betat 2004]; 0.27 mM for CTP (incubation 30 min at 30 °C) [Betat 2004]
kcat in Escherichia coli: 0.43 s-1 for CTP (incubation 30 min at 30 °C) [Betat 2004]
Function in Escherichia coli: physiological function (mature tRNAs, which are normally not substrates for PAP I in wild-type cells, are rapidly polyadenylated as PAP I levels increase upon overexpression, leading to dramatic reductions in the fraction of aminoacylated tRNAs, cessation of protein synthesis and cell death. The toxicity associated with PAP I is exacerbated by the absence of either RNase T and/or RNase PH. Regulation of PAP I is critical not for preventing the decay of mRNAs, but rather for maintaining normal levels of functional tRNAs and protein synthesis) [Mohanty 2013]
Localisation in Escherichia coli: nucleus [Edmonds 1982]; soluble [Raynal 1996]; cell membrane (PAP I leader sequence directs the protein to the cellular membrane) [Jasiecki 2005]; plasmid [Folichon 2005]
Post-translational modification in Escherichia coli: phosphoprotein (enzyme PAP I variant with C-terminal His-tag can be phosphorylated both in vivo and in vitro. In vivo phosphorylation impairs activity of the enzyme and may be a regulatory process) [Jasiecki 2006]
Variants in Escherichia coli: D170A diphosphate release equivalent to AMP production, 5-30% of wild type activity [Raynal 1999]; D170P diphosphate release equivalent to AMP production, 5-30% of wild type activity [Raynal 1999]; D170P no detectable AMP incorporation [Raynal 1999]; D214A diphosphate release equivalent to AMP production, 5-30% of wild type activity [Raynal 1999]; D214P diphosphate release equivalent to AMP production, 5-30% of wild type activity [Raynal 1999]; D214P no detectable AMP incorporation [Raynal 1999]; D79A disparity between Diphosphate release and AMP incorporation [Raynal 1999]; D88A diphosphate release equivalent to AMP production, 5-30% of wild type activity [Raynal 1999]; D88P diphosphate release equivalent to AMP production, 5-30% of wild type activity [Raynal 1999]; D88P no detectable AMP incorporation [Raynal 1999]; D90A diphosphate release equivalent to AMP production, 5-30% of wild type activity [Raynal 1999]; D90P diphosphate release equivalent to AMP production, 5-30% of wild type activity [Raynal 1999]; D90P no detectable AMP incorporation [Raynal 1999]; G74A disparity between Diphosphate release and AMP incorporation [Raynal 1999]; G74P disparity between Diphosphate release and AMP incorporation [Raynal 1999]; chimeras of CCA-adding enzyme and PAP were constructed [Betat 2004]; enzyme PAP I variant with C-terminal His-tag can be phosphorylated both in vivo and in vitro. In vivo phosphorylation impairs activity of the enzyme [Jasiecki 2006]; enzyme knockout mutant, the mRNA levels of bolA, which is induced in response to many forms of stress, are reduced 2.5fold in stationary phase. Absence of enzyme enhances the RssB-mediated deltaS proteolysis specifically in starved cells [Santos 2006]; reengineering of enzyme in order to function as (UG) adding enzyme. Double- and triple-mutants in residues 211, 212, 215 add 570 G residues to oligoA15 substrate [Cho 2007]; D212A (mutant enzyme forms specifically incorporated A-residues with a fidelity comparable to that of the wild type enzyme) [Just 2008]; E211A (mutant enzyme forms specifically incorporated A-residues with a fidelity comparable to that of the wild type enzyme) [Just 2008]; R215A (the mutation leads to a dramatic loss in nucleotide specificity and the formation of poly(N) tails) [Just 2008]
Subunits in Escherichia coli: x * 50000, denaturing gel electrophoresis [Edmonds 1982]; monomer [Edmonds 1982]; monomer (1 * 50000, SDS-PAGE) [Sippel 1973]; x * 50000, heterogenous, monomers to very large aggregates, all forms being active, SDS-PAGE, gel filtration, recombinant protein [Raynal 1996]
Molecular weight in Escherichia coli: 50000 Da (x * 50000, denaturing gel electrophoresis) [Edmonds 1982]; 58000 Da [Edmonds 1982]; 50000 Da (1 * 50000, SDS-PAGE) [Sippel 1973]; 58000 Da (gel filtration) [Sippel 1973]; heterogenous, monomers to very large aggregates, all forms being active, gel filtration, recombinant protein [Raynal 1996]; 50000 Da (x * 50000, heterogenous, monomers to very large aggregates, all forms being active, SDS-PAGE, gel filtration, recombinant protein) [Raynal 1996]
pH range in Escherichia coli: 7-9 (active in this range) [Edmonds 1982]; 7.5-9 (pH 7.5: 50% of maximum activity, pH 9.0: 15% of maximum activity) [Sippel 1973]
Cloning in Escherichia coli: vector pET30-EK/LIC, expression in Escherichia coli [Betat 2004]; expressed in Escherichia coli BL21(DE3) or BL21(DE3)pLys cells [Just 2008]
Purification in Escherichia coli: overview: purification methods [Edmonds 1982]; high salt conditions required during purification [Sippel 1973]; The wild-type poly(A) polymerase, as well as deletion variants are expressed in Escherichia coli BL21(DE3) (Novagen). Freshly transformed cells are grown at 28-37°C in 700 ml LB medium containing 0.030 mg/ml kanamycin and 0.033 mg/ml chloramphenicol. At mid-log phase (A600 = 0.6), expression is induced by the addition of IPTG to a final concentration of 0.200 mM. After 3-5 hr of incubation at 28-37°C, cells are harvested by centrifugation and lysed by lysozyme treatment and sonication in ice-cold buffer I (20 mM Tris/HCl pH 7.6, 0.5 M NaCl, 5 mM imidazole and 0.75 mg/ml lysozyme). After centrifugation for 30 min at 25000 xg and 4°C, the proteins in the supernatant are purified by FPLC on a 5 ml HiTrap Chelating Sepharose column (Amersham Biosciences) and eluted with 500 mM imidazole. Fractions containing the enzymes as determined by SDS-PAGE are pooled, dialyzed against buffer II (20 mM Tris/HCl pH 7.6, 0.5 M NaCl, 5 mM MgCl2 and 10% glycerol). All proteins are stored in the presence of 40% (v/v) glycerol at -20°C. [Betat 2004]; HiTrap chelating Sepharose column chromatography [Just 2008]
Names used in Escherichia coli: PAP [Betat 2004, Just 2008]; poly(A) polymerase [Betat 2004, Just 2008]; PAP I [Jasiecki 2005]; poly(A) polymerase I [Jasiecki 2005]; poly(A)polymerase I [Folichon 2005]; PcnB [Mohanty 2013]

Protein in Mus musculus: studied in [Edmonds 1982, Kim 2001, Nakanishi 2007, Kashiwabara 2008, Vethantham 2008, Lee 2008]; PAP activity is attributed to the protein GLD2 [Rouhana 2005]; isoform GLD-2 [Nakanishi 2006]; Papolb (Q9WVP6) [Choi 2008, Kashiwabara 2016, Kashiwabara 2018]; Tent5c (Q5SSF7) [Mroczek 2017]; Tent4b (Q68ED3), Tent2 (Q91YI6) [Mansur 2020]
Reaction and mechanism in Mus musculus: ATP + RNAn = diphosphate + RNAn+3'-A (mechanism) [Edmonds 1982]
Natural substrates and products in Mus musculus: ATP + RNA -> ? (overview of biological function) [Edmonds 1982]; enzyme may act in the ooplasm on the progression of metaphase I to metaphase II during oocyte maturation [Nakanishi 2006]; ATP + RNAn -> diphosphate + RNAn+1 [Kashiwabara 2016, Kashiwabara 2018, Mroczek 2017, Mansur 2020]
Substrates and products in Mus musculus: ATP + RNA -> diphosphate + RNA(A)n (highly specific for ATP) [Edmonds 1982]; ATP + RNA -> diphosphate + RNA(A)n (Mn2+-activated enzymes are indifferent to primer length) [Edmonds 1982]; ATP + RNA -> diphosphate + RNA(A)n (primer required) [Edmonds 1982]; ATP + RNA -> diphosphate + RNA(A)n (no specificity for the 3'-terminal nucleotides) [Edmonds 1982]; ATP + RNA -> diphosphate + RNA(A)n (other nucleotides polymerized at less than 1% of the ATP rate) [Edmonds 1982]; ATP + RNA -> diphosphate + RNA(A)n (rather low specificity for primer) [Edmonds 1982]; overview on substrates and primers [Edmonds 1982]; ATP + RNAn -> diphosphate + RNAn+1 [Rouhana 2005]; ATP + RNA -> diphosphate + RNA(A)n [Nakanishi 2007, Kashiwabara 2008, Choi 2008, Vethantham 2008, Lee 2008]; PAP is a substrate for extracellular signal-regulated kinase [Lee 2008]; ATP + oligo(A)12 -> diphosphate + oligo(A)13 [Kashiwabara 2016]; ATP + oligo(A)18 -> diphosphate + oligo(A)19 [Kashiwabara 2018]; ATP + oligo(A)15 -> diphosphate + oligo(A)16 [Mroczek 2017]
Cofactors in Mus musculus: interaction with Xenopus CPEB in vitro [Rouhana 2005]
Metals and ions in Mus musculus: Mg2+ (divalent cation requirement may be fulfilled by Mn2+, Mg2+ or a combination of the two depending on the source of the enzyme) [Edmonds 1982]; Mn2+ (divalent cation requirement may be fulfilled by Mn2+, Mg2+ or a combination of the two depending on the source of the enzyme) [Edmonds 1982]; overview: ion requirements, poly(A) polymerases purified from different sources, and in some cases even from the same source, respond differently to the presence of Mg2+ and Mn2+ [Edmonds 1982]; Mn2+ (0.5 mM used in assay conditions) [Kashiwabara 2016, Mroczek 2017]; Mg2+ (0.5 mM used in assay conditions) [Mroczek 2017]
Activators (+) in Mus musculus: germ cell-specific gene 1 protein (TPAP interaction partner protein leading to redistribution of TPAP from the cytosol to the endoplasmic reticulum) [Choi 2008]; PAP phosphorylation of serine 537 by extracellular signal-regulated kinase increases its nonspecific polyadenylation activity [Lee 2008]
Inhibitors (-) in Mus musculus: 2'-dATP [Edmonds 1982]; 3'-dATP [Edmonds 1982]; CTP [Edmonds 1982]; diphosphate (noncompetitive to ATP and primer) [Edmonds 1982]; GTP [Edmonds 1982]; K+ (above 50 mM; KCl) [Edmonds 1982]; overview [Edmonds 1982]; Na+ (above 50 mM; NaCl) [Edmonds 1982]; polyamines [Edmonds 1982]; Proflavine (only at very high levels) [Edmonds 1982]; rifamycin AF/013 (O-n-octyloxime of 3-formylrifamycin SV) [Edmonds 1982]; UTP [Edmonds 1982]; small ubiquitin-like modifier (in vitro sumoylation inhibits the activity of purified PAP) [Vethantham 2008]; PD98059 (induces partial inhibition of PAP phosphorylation at S537) [Lee 2008]
Function in Mus musculus: malfunction (enzyme deficiency leads to reduced expression of haploid-specific mRNAs, spermiogenesis arrest and male infertility) [Kashiwabara 2016]; physiological function (the enzyme is essential for spermatogenesis through its adenylation activitiy) [Kashiwabara 2016]; malfunction (enzyme-deficient mice exhibit spermiogenesis arrest and male infertility. Enzyme loss has no impact either on the abundance of chromatoid body components such as PIWIL1, TDRD6, YBX2, and piRNAs, or on retrotransposon expression) [Kashiwabara 2018]; physiological function (the enzyme regulates spermiogenesis through a pathway distinct from that mediated by chromatoid body-associated factors) [Kashiwabara 2018]; malfunction (enzyme knockout mice display reduced blood hemoglobin levels and activated primary B lymphocytes proliferate faster) [Mroczek 2017]; physiological function (the enzyme is strongly induced during activation of primary splenocytes) [Mroczek 2017]; malfunction (double isoform Gld2/Gld4 depletion results in a strong deficit in theta burst stimulation-long term potentiation and an enhancement of N-methyl-D-aspartate receptor-dependent long term depression. Gld4 depletion has negligible effects on hippocampal-dependent behaviors) [Mansur 2020]; malfunction (isoform Gld2 depletion from the mouse hippocampus results in a deficit in long term potentiation. Double isoform Gld2/Gld4 depletion results in a strong deficit in theta burst stimulation-long term potentiation and an enhancement of N-methyl-D-aspartate receptor-dependent long term depression. Gld2 depletion has negligible effects on hippocampal-dependent behaviors) [Mansur 2020]; physiological function (isoform Gld2 is essential for normal synaptic efficacy at least in the dentate gyrus of the hippocampus. Isoform Gld2 controls RNA processing, particularly exon skipping) [Mansur 2020]; physiological function (isoform Gld4 controls RNA processing, particularly exon skipping) [Mansur 2020]
Localisation in Mus musculus: nucleus [Edmonds 1982]; cytoplasm (of somatic, testicular, and cultured cells) [Nakanishi 2006]; nucleus (of somatic, testicular, and cultured cells) [Nakanishi 2006]; cytoplasm [Nakanishi 2007, Choi 2008, Vethantham 2008, Kashiwabara 2016, Kashiwabara 2018, Mansur 2020]; cytoplasm (Gld-2 is localized in the cytoplasm of oocytes at the metaphases I and II, Tpap is localized predominantly in the cytoplasm of pachytene spermatocytes and round spermatids) [Kashiwabara 2008]; nucleus (Gld-2 is predominantly localized in the nucleus) [Kashiwabara 2008]; endoplasmic reticulum [Choi 2008]; nucleus (sumoylation is required to facilitate PAP nuclear localization) [Vethantham 2008]; cytosol [Mroczek 2017]
Source tissue in Mus musculus: embryo [Edmonds 1982, Kashiwabara 2008]; L-cell [Edmonds 1982]; brain [Rouhana 2005, Vethantham 2008, Mansur 2020]; adult [Nakanishi 2006]; NIH-3T3 cell [Nakanishi 2006]; oocyte (mRNA is present in meiotically maturing oocyte, protein is present only at the metaphases I and II after germinal vesicle breakdown) [Nakanishi 2006]; oocyte [Nakanishi 2007, Kashiwabara 2008]; brain (the protein level is relatively low in the brain) [Kashiwabara 2008]; germ cell [Kashiwabara 2008]; heart (the protein level is relatively low in the heart) [Kashiwabara 2008]; liver [Kashiwabara 2008, Vethantham 2008]; ovary [Kashiwabara 2008]; spermatocyte [Kashiwabara 2008]; spleen (the protein level is relatively low in the spleen) [Kashiwabara 2008]; testis [Kashiwabara 2008, Choi 2008, Vethantham 2008, Kashiwabara 2016, Kashiwabara 2018]; bladder [Vethantham 2008]; heart [Vethantham 2008]; kidney [Vethantham 2008]; lung [Vethantham 2008]; MB-49 cell [Vethantham 2008]; MBT-2 cell [Vethantham 2008]; spleen [Vethantham 2008]; thymus [Vethantham 2008]; spermatid [Kashiwabara 2016, Kashiwabara 2018]; B-lymphocyte [Mroczek 2017]; splenocyte [Mroczek 2017]; hippocampus [Mansur 2020]
Post-translational modification in Mus musculus: sequence contains an N-terminal signal of 17 amino acids for localization to the nucleus [Nakanishi 2006]; sumoylation (posttranslational sumoylation is required to facilitate PAP nuclear localization and enhances PAP stability) [Vethantham 2008]
Variants in Mus musculus: GLD-2 disruption does not affect the poly(A) tail elongation in oocytes [Nakanishi 2007]; S537A (the mutant catalytic domain is not phosphorylated by ERK) [Lee 2008]; D114A (polyadenylation-defective mutant) [Kashiwabara 2016]; D90A/D92A (catalytically inactive) [Mroczek 2017]
Subunits in Mus musculus: More enzyme interacts directly with cleavage factor I, implications for assembly of the processing complex and regulation of enzyme [Kim 2001]; x * 54000, SDS-PAGE [Nakanishi 2006]; x * 72000, SDS-PAGE [Kashiwabara 2016]; x * 70000, SDS-PAGE [Kashiwabara 2018]; x * about 60000, His-Sumo-tagged enzyme, SDS-PAGE [Mroczek 2017]
Molecular weight in Mus musculus: 65000 Da (embryo, sedimentation analysis, gel filtration) [Edmonds 1982]; 80000 Da (sucrose density gradient sedimentation) [Edmonds 1982]; 150000 Da (above, mouse L-cells, gel filtration) [Edmonds 1982]; 54000 Da (x * 54000, SDS-PAGE) [Nakanishi 2006]; 54000 Da (Gld-2) [Kashiwabara 2008]; 100000 Da (SDS-PAGE) [Vethantham 2008]; 200000 Da (small ubiquitin-like modifier-2/3-modified forms of PAP, SDS-PAGE) [Vethantham 2008]
pH range in Mus musculus: 7-9 (active in this range) [Edmonds 1982]
Cloning in Mus musculus: expression in Xenopus oocyte [Rouhana 2005]; expressed in NIH/3T3 cells [Choi 2008]; expressed in HeLa cells and NIH 3T3 cells [Vethantham 2008]; expressed in HeLa cells and in Escherichia coli [Lee 2008]; expressed in HEK-293 cells [Mroczek 2017]
Purification in Mus musculus: overview: purification methods [Edmonds 1982]; glutathione affinity Sepharose column chromatography [Lee 2008]
Names used in Mus musculus: poly(A) polymerase [Rouhana 2005, Nakanishi 2007, Kashiwabara 2008, Vethantham 2008, Lee 2008, Kashiwabara 2016, Kashiwabara 2018, Mroczek 2017, Mansur 2020]; GLD-2 [Nakanishi 2007, Kashiwabara 2008]; Pap II [Kashiwabara 2008]; PAPbeta (testis-specific PAP) [Kashiwabara 2008]; Tpap (testis-specific PAP) [Kashiwabara 2008]; Tpap (testis-specific poly(A) polymerase) [Choi 2008]; PAP [Vethantham 2008, Lee 2008, Mroczek 2017]; PAPOLB/TPAP [Kashiwabara 2016, Kashiwabara 2018]; poly[A] polymerase beta [Kashiwabara 2018]; FAM46C [Mroczek 2017]; GLD2 (isoform, also called TENT2, TUTase2, TUT2 or PAPD4) [Mansur 2020]; GLD4 (isoform, also called TENT4B, PAPD5, TUTase3, TUT3) [Mansur 2020]

References:
[Edmonds 1982] Edmonds, M. Poly(A) adding enzymes (1982), The Enzymes,3rd Ed. (Boyer,P. D. ,ed. ), 15, 217-244.
[Sippel 1973] Sippel, A.E. Purification and characterization of adenosine triphosphate: ribonucleic acid adenyltransferase from Escherichia coli (1973), Eur. J. Biochem., 37, 31-40.
[Raynal 1996] Raynal, L.C.; Krisch, H.M.; Carpousis, A.J. Bacterial poly(A) polymerase: an enzyme that modulates RNA stability (1996), Biochimie, 78, 390-398.
[Raynal 1999] Raynal, L.C.; Carpousis, A.J. Poly(A) polymerase I of Escherichia coli: characterization of the catalytic domain, an RNA binding site and regions for the interaction with proteins involved in mRNA degradation (1999), Mol. Microbiol., 32, 765-775.
[Kim 2001] Kim, H.; Lee, Y. Interaction of Poly(A) Polymerase with the 25-kDa Subunit of Cleavage Factor I (2001), Biochem. Biophys. Res. Commun., 289, 513-518.
[Hooker 2001] Hooker, L.; Strong, R.; Adams, R.; Handa, B.; Merrett, J.H.; Martin, J.A.; Klumpp, K. A sensitive, single-tube assay to measure the enzymatic activities of influenza RNA polymerase and other poly(A) polymerases: application to kinetic and inhibitor analysis (2001), Nucleic Acids Res., 29, 2691-2698.
[Yehudai-Resheff 2000] Yehudai-Resheff, S.; Schuster, G. Characterization of the E.coli poly(A) polymerase: nucleotide specificity, RNA-binding affinities and RNA structure dependence (2000), Nucleic Acids Res., 28, 1139-1144.
[Sillero 2001] Sillero, M.A.; Socorro, S.; Baptista, M.J.; Del Valle, M.; De Diego, A.; Sillero, A. Poly(A) polymerase from Escherichia coli adenylylates the 3'-hydroxyl residue of nucleosides, nucleoside 5'-phosphates and nucleoside(5')oligophospho(5')nucleosides (NpnN) (2001), Eur. J. Biochem., 268, 3605-3611.
[Betat 2004] Betat, H.; Rammelt, C.; Martin, G.; Moerl, M. Exchange of regions between bacterial poly(A) polymerase and the CCA-adding enzyme generates altered specificities (2004), Mol. Cell, 15, 389-398.
[Jasiecki 2005] Jasiecki, J.; Wegrzyn, G. Localization of Escherichia coli poly(A) polymerase I in cellular membrane (2005), Biochem. Biophys. Res. Commun., 329, 598-602.
[Balbo 2005] Balbo, P.B.; Meinke, G.; Bohm, A. Kinetic studies of yeast polyA polymerase indicate an induced fit mechanism for nucleotide specificity (2005), Biochemistry, 44, 7777-7786.
[Folichon 2005] Folichon, M.; Allemand, F.; Regnier, P.; Hajnsdorf, E. Stimulation of poly(A) synthesis by Escherichia coli poly(A)polymerase I is correlated with Hfq binding to poly(A) tails (2005), FEBS J., 272, 454-463.
[Chen 2004] Chen, L.S.; Sheppard, T.L. Chain termination and inhibition of Saccharomyces cerevisiae poly(A) polymerase by C-8-modified ATP analogs (2004), J. Biol. Chem., 279, 40405-40411.
[Zhelkovsky 2004] Zhelkovsky, A.; Helmling, S.; Bohm, A.; Moore, C. Mutations in the middle domain of yeast poly(A) polymerase affect interactions with RNA but not ATP (2004), RNA, 10, 558-564.
[Rouhana 2005] Rouhana, L.; Wang, L.; Buter, N.; Kwak, J.E.; Schiltz, C.A.; Gonzalez, T.; Kelley, A.E.; Landry, C.F.; Wickens, M. Vertebrate GLD2 poly(A) polymerases in the germline and the brain (2005), RNA, 11, 1117-1130.
[Nakanishi 2006] Nakanishi, T.; Kubota, H.; Ishibashi, N.; Kumagai, S.; Watanabe, H.; Yamashita, M.; Kashiwabara, S.; Miyado, K.; Baba, T. Possible role of mouse poly(A) polymerase mGLD-2 during oocyte maturation (2006), Dev. Biol., 289, 115-126.
[Houseley 2006] Houseley, J.; Tollervey, D. Yeast Trf5p is a nuclear poly(A) polymerase (2006), EMBO Rep., 7, 205-211.
[Jasiecki 2006] Jasiecki, J.; Wegrzyn, G. Phosphorylation of Escherichia coli poly(A) polymerase I and effects of this modification on the enzyme activity (2006), FEMS Microbiol. Lett., 261, 118-122.
[Santos 2006] Santos, J.M.; Freire, P.; Mesquita, F.S.; Mika, F.; Hengge, R.; Arraiano, C.M. Poly(A)-polymerase I links transcription with mRNA degradation via sigmaS proteolysis (2006), Mol. Microbiol., 60, 177-188.
[Cho 2007] Cho, H.D.; Verlinde, C.L.; Weiner, A.M. Reengineering CCA-adding enzymes to function as (U,G)- or dCdCdA-adding enzymes or poly(C,A) and poly(U,G) polymerases (2007), Proc. Natl. Acad. Sci. USA, 104, 54-59.
[Balbo 2007a] Balbo, P.B.; Bohm, A. Mechanism of poly(A) polymerase: Structure of the enzyme-MgATP-RNA ternary complex and kinetic analysis (2007), Structure, 15, 1117-1131.
[Nakanishi 2007] Nakanishi, T.; Kumagai, S.; Kimura, M.; Watanabe, H.; Sakurai, T.; Kimura, M.; Kashiwabara, S.; Baba, T. Disruption of mouse poly(A) polymerase mGLD-2 does not alter polyadenylation status in oocytes and somatic cells (2007), Biochem. Biophys. Res. Commun., 364, 14-19.
[Meinke 2008] Meinke, G.; Ezeokonkwo, C.; Balbo, P.; Stafford, W.; Moore, C.; Bohm, A. Structure of yeast poly(A) polymerase in complex with a peptide from Fip1, an intrinsically disordered protein (2008), Biochemistry, 47, 6859-6869.
[Kashiwabara 2008] Kashiwabara, S.; Nakanishi, T.; Kimura, M.; Baba, T. Non-canonical poly(A) polymerase in mammalian gametogenesis (2008), Biochim. Biophys. Acta, 1779, 230-238.
[Choi 2008] Choi, H.S.; Lee, S.H.; Kim, H.; Lee, Y. Germ cell-specific gene 1 targets testis-specific poly(A) polymerase to the endoplasmic reticulum through protein-protein interactions (2008), FEBS Lett., 582, 1203-1209.
[Vethantham 2008] Vethantham, V.; Rao, N.; Manley, J.L. Sumoylation regulates multiple aspects of mammalian poly(A) polymerase function (2008), Genes Dev., 22, 499-511.
[Balbo 2007b] Balbo, P.B.; Toth, J.; Bohm, A. X-ray crystallographic and steady state fluorescence characterization of the protein dynamics of yeast polyadenylate polymerase (2007), J. Mol. Biol., 366, 1401-1415.
[Mellman 2008] Mellman, D.L.; Gonzales, M.L.; Song, C.; Barlow, C.A.; Wang, P.; Kendziorski, C.; Anderson, R.A. A PtdIns4,5P2-regulated nuclear poly(A) polymerase controls expression of select mRNAs (2008), Nature, 451, 1013-1017.
[Holbein 2008] Holbein, S.; Freimoser, F.M.; Werner, T.P.; Wengi, A.; Dichtl, B. Cordycepin-hypersensitive growth links elevated polyphosphate levels to inhibition of poly(A) polymerase in Saccharomyces cerevisiae (2008), Nucleic Acids Res., 36, 353-363.
[Just 2008] Just, A.; Butter, F.; Trenkmann, M.; Heitkam, T.; Moerl, M.; Betat, H. A comparative analysis of two conserved motifs in bacterial poly(A) polymerase and CCA-adding enzyme (2008), Nucleic Acids Res., 36, 5212-5220.
[Lee 2008] Lee, S.H.; Choi, H.S.; Kim, H.; Lee, Y. ERK is a novel regulatory kinase for poly(A) polymerase (2008), Nucleic Acids Res., 36, 803-813.
[Ezeokonkwo 2012] Ezeokonkwo, C.; Ghazy, M.A.; Zhelkovsky, A.; Yeh, P.C.; Moore, C. Novel interactions at the essential N-terminus of poly(A) polymerase that could regulate poly(A) addition in Saccharomyces cerevisiae (2012), FEBS Lett., 586, 1173-1178.
[Maes 2012] Maes, A.; Gracia, C.; Hajnsdorf, E.; Regnier, P. Search for poly(A) polymerase targets in E. coli reveals its implication in surveillance of Glu tRNA processing and degradation of stable RNAs (2012), Mol. Microbiol., 83, 436-451.
[Mohanty 2013] Mohanty, B.; Kushner, S. Deregulation of poly(A) polymerase I in Escherichia coli inhibits protein synthesis and leads to cell death (2013), Nucleic Acids Res., 41, 1757-1766.
[Losh 2015] Losh, J.S.; King, A.K.; Bakelar, J.; Taylor, L.; Loomis, J.; Rosenzweig, J.A.; Johnson, S.J.; van Hoof, A. Interaction between the RNA-dependent ATPase and poly(A) polymerase subunits of the TRAMP complex is mediated by short peptides and important for snoRNA processing (2015), Nucleic Acids Res., 43, 1848-1858.
[Kashiwabara 2016] Kashiwabara, S.I.; Tsuruta, S.; Okada, K.; Yamaoka, Y.; Baba, T. Adenylation by testis-specific cytoplasmic poly(A) polymerase, PAPOLB/TPAP, is essential for spermatogenesis (2016), J. Reprod. Dev., 62, 607-614 .
[Kashiwabara 2018] Kashiwabara, S.I.; Tsuruta, S.; Yamaoka, Y.; Oyama, K.; Iwazaki, C.; Baba, T. PAPOLB/TPAP regulates spermiogenesis independently of chromatoid body-associated factors (2018), J. Reprod. Dev., 64, 25-31 .
[Mroczek 2017] Mroczek, S.; Chlebowska, J.; Kulinski, T.M.; Gewartowska, O.; Gruchota, J.; Cysewski, D.; Liudkovska, V.; Borsuk, E.; Nowis, D.; Dziembowski, A. The non-canonical poly(A) polymerase FAM46C acts as an onco-suppressor in multiple myeloma (2017), Nat. Commun., 8, 619 .
[Mansur 2020] Mansur, F.; Alarcon, J.; Stackpole, E.; Wang, R.; Richter, J. Noncanonical cytoplasmic poly(A) polymerases regulate RNA levels, alternative RNA processing, and synaptic plasticity but not hippocampal-dependent behaviours (2020), RNA Biol., 18, 962-971 .